Target: ZNF428
Organism: Homo sapiens
Identifier: Q96B54
Protein name: Zinc finger protein 428

Regulation collected from pathway and interaction resources:
1. ATM (Serine-protein kinase ATM) acts on ZNF428 [SPIKE; PMID 17525332]
2. Binding partners, no direction known: HMGB2 [HINT, IntAct; PMID 31694235, 32867128, 29721183]

Intercellular roles and location: intracellular